Text mining of the figure suggests these Homo sapiens genes: SRC, PLG, CASP9, BAD

Caption: Because heart and vessel structures appear and dynamic membrane development occurs during this time period, KEGG pathway analysis was extended to study VEGF signaling pathway , . Events downstream of VEGF-VEGFR2, such as actin reorganization and focal adhesion turnover, were activated on day 25.
Paper: RNA-Seq Analysis of Equine Conceptus Transcripts during Embryo Fixation and Capsule Disappearance. Yurika Tachibana, et al. PLoS One. 2014;9(12):e114414. PMC4267804, Figure 6
Pathway figure: RNA-Seq Analysis of Equine Conceptus Transcripts during Embryo Fixation and Capsule Disappearance
